OR10G4: pathway-derived functional interactions
Reactome functional interaction network. Organism: Homo sapiens.

OR10G4 is functionally linked, without direction, to [same complex, shared input] GNAL, GNB1, GNG13.